Organism: Homo sapiens
Source: CORUM
Cell line: brain
Purification: affinity chromatography technology; two hybrid
Reference: PMID 11331762

Subunits (2):
- RAD51C (RAD51 paralog C): DNA repair protein RAD51 homolog 3
- XRCC3 (X-ray repair cross complementing 3): DNA repair protein XRCC3

Complex: RAD51C-XRCC3 complex
Rad51C protein alone catalyzes homologous pairing, suggesting that Rad51C is the catalytic subunit of the complex. The DNA-binding activity of Rad51C-Xrcc3 complex drastically decreases in the absence of Xrcc3, indicating that Xrcc3 is important for the DNA binding activity of the complex.
Functions: DNA binding; ATP binding; nucleus; DNA repair; DNA recombination; DNA damage response
